Eif3i: innate immunity interactions
Curated in InnateDB. Organism: Mus musculus.

Eif3i physically interacts with Eif3b (physical interaction). coimmunoprecipitation, fibroblast, PMID 16541103
Eif4g1 interacts with Eif3i (physical association). coimmunoprecipitation, fibroblast, PMID 16541103; anti bait coimmunoprecipitation, PMID 16541103